Kinase: Fgr (FGR proto-oncogene, Src family tyrosine kinase)
Species: Mus musculus
Database: PhosphoSitePlus kinase-substrate dataset
Notation: residue and position, then seven residues on each side, with modifiable residues in lower case

Substrates (1):
- Sdha (succinate dehydrogenase complex, subunit A, flavoprotein (Fp)): Y604 YkVRVDEyDYSkPIQ in Succ_DH_flav_C (in vivo and in vitro)
